# Alpha-enolase (gene ENO1, UniProt P06733, HMDBP01087, locus 1p36.2); also called 2-phospho-D-glycerate hydro-lyase, C-myc promoter-binding protein, Enolase 1, MBP-1, MPB-1, NNE, Non-neural enolase, Phosphopyruvate hydratase, Plasminogen-binding protein

Organism: Homo sapiens
EC: 4.2.1.11
Location: Isoform MBP-1:Nucleus
General function: Involved in magnesium ion binding
Specific function: Multifunctional enzyme that, as well as its role in glycolysis, plays a part in various processes such as growth control, hypoxia tolerance and allergic responses. May also function in the intravascular and pericellular fibrinolytic system due to its ability to serve as a receptor and activator of plasminogen on the cell surface of several cell-types such as leukocytes and neurons. Stimulates immunoglobulin production. MBP1 binds to the myc promoter and acts as a transcriptional repressor. May be a tumor suppressor.
Domains: Enolase_C (PF00113), Enolase_N (PF03952)

## Reactions
reaction R00658 (experimental data)

## Associated metabolites
2-Phospho-D-glyceric acid; Phosphoenolpyruvic acid; Magnesium; Water; 3-Dehydroquinic acid

## Pathways
Fanconi-bickel syndrome (SMP00572); Fructose-1,6-diphosphatase deficiency (SMP00562); Glycogen Storage Disease Type 1A (GSD1A) or Von Gierke Disease (SMP00374); Glycogenosis, Type IA. Von gierke disease (SMP00581); Glycogenosis, Type IB (SMP00573); Glycogenosis, Type IC (SMP00574); Glycogenosis, Type VII. Tarui disease (SMP00531); glycolysis; Glycolysis / Gluconeogenesis (map00010); Glycolysis / Gluconeogenesis (map00010); Glycolysis / Gluconeogenesis (map00010); HIF-1 signaling pathway (map04066); Phosphoenolpyruvate carboxykinase deficiency 1 (PEPCK1) (SMP00560); RNA degradation (map03018); Triosephosphate isomerase (SMP00563); Warburg Effect (SMP00654)

## Gene Ontology
Biological process: small molecule metabolic process; gluconeogenesis; transcription, DNA-dependent; glycolysis; negative regulation of transcription from RNA polymerase II promoter; negative regulation of cell growth; response to virus
Cellular component: cytosol; extracellular vesicular exosome; plasma membrane; nucleus; phosphopyruvate hydratase complex; M band
Component: phosphopyruvate hydratase complex; macromolecular complex; protein complex
Function: cation binding; catalytic activity; lyase activity; magnesium ion binding; carbon-oxygen lyase activity; hydro-lyase activity; phosphopyruvate hydratase activity; binding; metal ion binding; ion binding
Molecular function: phosphopyruvate hydratase activity; transcription corepressor activity; sequence-specific DNA binding transcription factor activity; magnesium ion binding; DNA binding
Process: glycolysis; metabolic process; alcohol metabolic process; glucose catabolic process; glucose metabolic process; hexose metabolic process; monosaccharide metabolic process; small molecule metabolic process

## References
PMID 14702039, PMID 15489334, PMID 15592455, PMID 16710414, PMID 19608861, PMID 18669648, PMID 19690332, PMID 17924679, PMID 16916647, PMID 18083107, PMID 9110174, PMID 17974005, PMID 17287340, PMID 16815975, PMID 9150948, PMID 16548883, PMID 3529090, PMID 2373081, PMID 2005901, PMID 8824716, PMID 9653645, PMID 1369209, PMID 7787969, PMID 10082554, PMID 10802057, PMID 12666133, PMID 9308760, PMID 9878089, PMID 10681589, PMID 11497239, PMID 11134351, PMID 12297304